MNXR129920: reaction in the MetaNetX namespace

Reaction: 2-Aminobenzoyl-KLR (MNXM162274) + SSKQ-N-(2,4-dinitrophenyl)ethylenediamine (MNXM162280) = 2-Aminobenzoyl-KLRSSKQ-N-(2,4-dinitrophenyl)ethylenediamine (MNXM165781) + H2O (WATER)
Not balanced or not checked.
Compounds:
- 2-Aminobenzoyl-KLR (MNXM162274; sabiorkM:25697)
- SSKQ-N-(2,4-dinitrophenyl)ethylenediamine (MNXM162280; sabiorkM:25604)
- 2-Aminobenzoyl-KLRSSKQ-N-(2,4-dinitrophenyl)ethylenediamine (MNXM165781; sabiorkM:25741)
- H2O (WATER; mnx:WATER), H2O, charge 0, SMILES [H]O[H]
EC numbers: 3.4.21

The same reaction in each source database:
- SABIO-RK 10655: H2O + 2-Aminobenzoyl-KLRSSKQ-N-(2,4-dinitrophenyl)ethylenediamine = SSKQ-N-(2,4-dinitrophenyl)ethylenediamine + 2-Aminobenzoyl-KLR
